MNXR186011: reaction in the MetaNetX namespace

Reaction: Sophorosyloxy-FAs-O-6-Acet + CoA = Sophorosyloxy-Fatty-Acids + acetyl-CoA
Not balanced or not checked.
Compounds:
- Sophorosyloxy-FAs-O-6-Acet (MNXM1101101; seedM:cpd36859)
- CoA (MNXM727276; chebi:57287), C21H32N7O16P3S, charge -4, SMILES CC(C)(COP(=O)([O-])OP(=O)([O-])OC[C@H]1O[C@@H](N2C=NC3=C2N=CN=C3N)[C@H](O)[C@@H]1OP(=O)([O-])[O-])[C@@H](O)C(=O)NCCC(=O)NCCS
- Sophorosyloxy-Fatty-Acids (MNXM1101155; seedM:cpd37144)
- acetyl-CoA (MNXM1104266; chebi:57288), C23H34N7O17P3S, charge -4, SMILES CC(=O)SCCNC(=O)CCNC(=O)[C@H](O)C(C)(C)COP(=O)([O-])OP(=O)([O-])OC[C@H]1O[C@@H](N2C=NC3=C2N=CN=C3N)[C@H](O)[C@@H]1OP(=O)([O-])[O-]

The same reaction in each source database:
- ModelSEED rxn44931: Acetyl-CoA + Sophorosyloxy-Fatty-Acids = CoA + Sophorosyloxy-FAs-O-6-Acet
